Cul4a (MGI:MGI:1914487)
GO-CAM causal activity model. Organism: Mus musculus.

Annotated activities:
- Cul4a acts causally upstream of or within proteasome-mediated ubiquitin-dependent protein catabolic process (input Cdkn1b) [PMID 16467204]
- Cul4a acts causally upstream of or within regulation of nucleotide-excision repair [PMID 19481525]
- Cul4a acts causally upstream of or within ubiquitin-dependent protein catabolic process (occurs in fibroblast) [PMID 19481525]
- Cul4a acts causally upstream of or within negative regulation of granulocyte differentiation [PMID 12393421]
- Cul4a acts causally upstream of or within positive regulation of cell population proliferation [PMID 16467204]
- Cul4a acts causally upstream of or within hemopoiesis [PMID 18339895]
- Cul4a acts causally upstream of or within somatic stem cell population maintenance [PMID 17616641]
- Cul4a acts causally upstream of or within regulation of DNA damage checkpoint [PMID 19481525]
- Cul4a acts causally upstream of or within positive regulation of G1/S transition of mitotic cell cycle [PMID 19056892]
- Cul4a acts causally upstream of or within regulation of protein metabolic process [PMID 19056892]
- Cul4a acts causally upstream of or within positive regulation of protein catabolic process [PMID 19056892]
- Cul4a has protein binding; input Cdkn1b [PMID 16467204]
- Cul4a has protein binding; input Rabl2; occurs in testis [PMID 23055941]
Other statements:
- Cul4a (part of Cul4A-RING E3 ubiquitin ligase complex) [GO_REF:0000008]